Risocaine (USAN)
KEGG drug D05735

Properties
- Formula: C10H13NO2
- Exact mass: 179.0946
- Mol weight: 179.22

Efficacy
- Anesthetic (local)

Cross-references
- CAS: 94-12-2
- PubChem: 47207396
- LigandBox: D05735
- NIKKAJI: J4.693K
